Relations of Homo sapiens BLCAP in Comparative Toxicogenomics Database, through Pathway Commons
This database curates links between chemicals and genes. Its gene-to-gene pairs are inferred by rule, often only because both genes are linked to the same chemical, so the cited papers may not show a direct effect.

BLCAP has its expression controlled by NOG [PMID 27188386].
BLCAP is affected by 17beta-hydroxy-17-methylestra-4,9,11-trien-3-one [PMID 17010196]; 5-aza-2'-deoxycytidine [PMID 29655784]; Arsenic [PMID 25304211]; Resveratrol [PMID 23557933]; aflatoxin B1 [PMID 21641981]; all-trans-retinoic acid [PMID 23724009]; aristolochic acid A [PMID 29655784, 33212167]; azoxystrobin [PMID 33512557]; benzo[a]pyrene [PMID 20106945, 21632981, 27901495]; cisplatin [PMID 19561079, 27392435]; cyclosporin A [PMID 25562108]; dorsomorphin [PMID 27188386]; doxorubicin [PMID 29803840]; ethyl methanesulfonate [PMID 23649840]; formaldehyde [PMID 23649840]; leflunomide [PMID 28988120]; methyl methanesulfonate [PMID 23649840]; methylmercury chloride [PMID 28001369]; ochratoxin A [PMID 22124623]; phenobarbital [PMID 19159669]; phenol [PMID 17547211]; resorcinol [PMID 22623647]; rotenone [PMID 33512557]; sodium arsenite [PMID 29319823]; temozolomide [PMID 31758290].
BLCAP is affected by trichostatin A [PMID 26272509, 27188386]; triclosan [PMID 30510588]; vorinostat [PMID 27188386].